Curated chemical-gene interactions, Comparative Toxicogenomics Database
Organism: Macaca fascicularis

Interactions in context:
- the compound inhibits the reaction [Cholesterol results in increased expression of CCL2 protein] (PMID 16148612)

Effects on cell and tissue processes:
- the compound inhibits the reaction [Cholesterol inhibits the reaction [Acetylcholine results in increased vasodilation]], in Carotid Arteries (PMID 16148612)

Compound: olmesartan (MeSH C437965)
